Organisms with evidence: Salvia officinalis
Source: PlantCyc 17.0

Reaction steps:
1. geranyl pyrophosphate => (+)-bornyl-pyrophosphate (EC 5.5.1.8)
   enzyme: bornyl diphosphate synthase [Salvia officinalis], encoded by G-10498; inhibited by p-hydroxymercuribenzoate, diisopropyl fluorophosphate; evidence: PMID 42356, 9614092, 12432096. Note: The first characterization of the enzyme was done in 1979, when the enzyme was partially purified from sage (Salvia officinalis) leaves. The enzyme, whose molecular weight was estimated as 95 kDa, had a strong (20 fold) preference for geranyl diphosphate over neryl diphosphate, and required Mg2+ for activity. In a much later study, a cDNA clone encoding a monoterpene synthase that produces (+)-bornyl-diphosphate was isolated from sage, recombinantly expressed in E. coli, and purified. The recombinant protein (SBS), which had a molecular weight of 69.2 kDa, catalyzed the cyclization of geranyl diphosphate and formed (+)-bornyl-diphosphate as the major product. In addition it also catalyzed significant amounts of (+)-α-pinene, (+)-camphene and limonene. The authors suggested that the enzyme may represent both bornyl diphosphate synthase and (+)-α-pinene synthase, which were considered as distinct enzymes in previous studies. The enzyme is translated as a preprotein bearing an amino-terminal plastid-targeting sequence. The X-ray crystal structure, which was determined at a resolution of 2.0 Å, suggests that the enzyme is a homodimer. Each monomer contains two α-helical domains; the C-terminal domain catalyzes the cyclization of geranyl diphosphate. The role of the N-terminal domain is not defined.

Genes (1): G-10498

Pathway name: bornyl pyrophosphate biosynthesis

Identifier: PWY-5813
Pathway class: Monoterpenoid Biosynthesis
Linked pathways: geranyl pyrophosphate -> geranyl pyrophosphate biosynthesis
References: PMID 11469803, 12432096, 9614092

Summary:
Cyclic monoterpenes are a diverse group of plant secondary metabolites playing a number of roles in communication regulation and defense [PMID 12432096]. The plethora of monoterpene molecules follows the evolution and diversification of monoterpene synthases. Bornyl diphosphate is one of the monoterpenes from sage plants (Salvia officinalis) which produces numerous other cyclic monoterpenes. The enzyme bornyl diphosphate has been characterized and the crystal structure has been determined and has become a model to decipher the modeof cyclization of GPP and product formation of monoterpene synthases in general [PMID 9614092].
